tectochrysin
Homo sapiens, Comparative Toxicogenomics Database, MeSH C402729

Tectochrysin results in decreased activity of protein:
- ABCB1 (PMID 37259354)
- ABCG2 (PMID 15930306)

Interactions in context:
- ABCB1 protein results in decreased susceptibility to tectochrysin (PMID 37259354)
- tectochrysin inhibits the reaction [ABCB1 protein results in decreased susceptibility to Docetaxel] (PMID 37259354)
- tectochrysin inhibits the reaction [ABCB1 protein results in decreased susceptibility to Paclitaxel] (PMID 37259354)
- tectochrysin inhibits the reaction [ABCB1 protein results in decreased susceptibility to Vincristine] (PMID 37259354)
- [tectochrysin results in decreased activity of ABCB1 protein] which results in decreased export of calcein AM (PMID 37259354)

Effects on cell and tissue processes:
- [tectochrysin co-treated with Paclitaxel] results in increased apoptotic process, in HeLa Cells (PMID 37259354)
- [tectochrysin co-treated with Paclitaxel] results in increased apoptotic process, in Epithelium, Cell Line, Tumor (PMID 37259354)
- [tectochrysin co-treated with Vincristine] results in increased apoptotic process, in HeLa Cells (PMID 37259354)
- [tectochrysin co-treated with Vincristine] results in increased apoptotic process, in Epithelium, Cell Line, Tumor (PMID 37259354)
- tectochrysin inhibits the reaction [Verapamil results in increased ATP-dependent activity], in Cell-Free System (PMID 37259354)
- tectochrysin results in decreased ATP-dependent activity, in Cell-Free System (PMID 37259354)
- tectochrysin results in decreased cell population proliferation, in Epithelium, Cell Line, Tumor (PMID 37259354)
- [tectochrysin co-treated with Paclitaxel] affects mitotic cell cycle process, in HeLa Cells (PMID 37259354)
- [[tectochrysin co-treated with Paclitaxel] affects mitotic cell cycle process] which results in increased mitotic S phase, in HeLa Cells (PMID 37259354)
- [tectochrysin co-treated with Vincristine] affects mitotic cell cycle process, in HeLa Cells (PMID 37259354)
- [[tectochrysin co-treated with Vincristine] affects mitotic cell cycle process] which results in increased mitotic S phase, in HeLa Cells (PMID 37259354)
